FOXC1: pathway-derived functional interactions
Reactome functional interaction network. Organism: Homo sapiens.

- FOXC1 inhibits (-) and is acted on by [activation, inhibition] EYA1, FGF2, HOXA11, HOXC11, HOXD11, ITGA8, ITGB1, NPNT, OSR1, PAX2, WNT11.
- FOXC1 is acted on by [expression control] CTBP2, SUZ12.
- FOXC1 is functionally linked, without direction, to [same reaction] FOXC2, ROBO2, SLIT2.